Cholestane sterols

SwissLipids class SLM:000501263.
Parent class: Cholestane derivatives
ChEBI: CHEBI:53030
Lipid structures in the class: 77